tip (ZFIN:ZDB-GENE-070117-2432)
Organism: Danio rerio
Type: Gene Ontology causal activity model

Annotated activities:
- ZDB-GENE-070117-2432 acts causally upstream of or within liver development [PMID 9007249]